COL21A1: pathway-derived functional interactions
Reactome functional interaction network. Organism: Homo sapiens.

COL21A1 is acted on by [catalysis] CRTAP, P3H1, PPIB.
COL21A1 is functionally linked, without direction, to [same complex, shared input] SERPINH1.